Histone-lysine N-methyltransferase PRDM16 (gene PRDM16, UniProt Q9HAZ2, HMDBP14501); also called PR domain zinc finger protein 16, PR domain-containing protein 16, Transcription factor MEL1, MDS1/EVI1-like gene 1

Organism: Homo sapiens
EC: 2.1.1.367
Specific function: Binds DNA and functions as a transcriptional regulator (PubMed:12816872). Displays histone methyltransferase activity and monomethylates 'Lys-9' of histone H3 (H3K9me1) in vitro (By similarity). Probably catalyzes the monomethylation of free histone H3 in the cytoplasm which is then transported to the nucleus and incorporated into nucleosomes where SUV39H methyltransferases use it as a substrate to catalyze histone H3 'Lys-9' trimethylation (By similarity). Likely to be one of the primary histone methyltransferases along with MECOM/PRDM3 that direct cytoplasmic H3K9me1 methylation (By similarity). Functions in the differentiation of brown adipose tissue (BAT) which is specialized in dissipating chemical energy in the form of heat in response to cold or excess feeding while white adipose tissue (WAT) is specialized in the storage of excess energy and the control of systemic metabolism (By similarity). Together with CEBPB, regulates the differentiation of myoblastic precursors into brown adipose cells (By similarity). Functions as a repressor of TGF-beta signaling (PubMed:19049980).Binds DNA and functions as a transcriptional regulator (PubMed:12816872). Functions as a repressor of TGF-beta signaling (PubMed:14656887). May regulate granulocyte differentiation (PubMed:12816872).
Domains: zf-C2H2 (PF00096)

Pathways
Lysine degradation (map00310); Thermogenesis (map04714)

Associated metabolites
TGF-beta

Gene Ontology
Biological process: negative regulation of transcription, DNA-dependent; positive regulation of transcription, DNA-dependent; negative regulation of transcription from RNA polymerase II promoter; regulation of transcription from RNA polymerase II promoter; negative regulation of transforming growth factor beta receptor signaling pathway; brown fat cell differentiation; regulation of cellular respiration; negative regulation of granulocyte differentiation; heterochromatin organization; positive regulation of cold-induced thermogenesis
Cellular component: cytosol; nucleus; nucleoplasm; transcriptional repressor complex; aggresome
Molecular function: metal ion binding; transcription coactivator activity; transcription cofactor activity; sequence-specific DNA binding; RNA polymerase II core promoter proximal region sequence-specific DNA binding; histone methyltransferase activity (H3-K9 specific); activating transcription factor binding; DNA-binding transcription activator activity, RNA polymerase II-specific; transcription regulatory region sequence-specific DNA binding; DNA-binding transcription repressor activity, RNA polymerase II-specific

References
PMID 15489334, PMID 16710414, PMID 12168954, PMID 11214970, PMID 19049980, PMID 11050005, PMID 12816872, PMID 12557231, PMID 14656887, PMID 25578880, PMID 23768516, PMID 27535533